Automatic matches of the figure's words to Homo sapiens gene names (unchecked): HMGB1, CXCR4, TLR4, RAMP1

Caption: Proposed role of HMGB1 in the TVS under inflammatory and hypoxic migraine-like conditions. HMGB1 promotes CGRP production through activation of the NF-κB signaling pathway in SH-SY5Y cells exposed to inflammatory and hypoxic stimuli. CGRP released from SH-SY5Y cells can act on endothelial cells through CGRP-responsive receptor complexes, including the canonical CGRP receptor (CLR/RAMP1) and the AMY1 receptor, thereby activating NF-κB signaling and promoting HMGB1 expression in HUVECs. This interaction forms a positive neuron–endothelial feedback loop within the trigeminovascular system. In addition, HMGB1 enhances neuronal migration and promotes oxidative stress responses under inflammatory and hypoxic conditions
Paper: Mechanistic investigation of HMGB1 in an in vitro model of the trigeminovascular system under migraine-like conditions. Maomei Song, et al. J Headache Pain. 2026;27(1). PMC13188495, F7
Pathway figure: Proposed role of HMGB1 in the TVS under inflammatory and hypoxic migraine-like conditions
